Regulated entity: CLDN7
Type: protein
Organism: Homo sapiens
Identifier: O95471
Protein name: Claudin-7

Curated causal relations that act on it:
- TACSTD2 (Tumor-associated calcium signal transducer 2) up-regulates the quantity of CLDN7 by binding.
  Evidence (PMID 31177095; Homo sapiens, HCT-116 cell; done): In summary, our findings provide evidence that Trop-2 is phosphorylated at Ser-322 by PKCα/δ and that this phosphorylation enhances cell motility and decreases claudin-7 localization to cellular borders.
- CTBP1 (C-terminal-binding protein 1) represses the expression of CLDN7 by transcriptional regulation.
  Evidence (PMID 19277896; Homo sapiens, MDA-MB-468 cell): ChIP assays revealed that SNAI1P is recruited on the CLDN7 gene promoter along with the co-repressor CtBP1 and the effector HDAC1.
- HDAC1 (Histone deacetylase 1) represses the expression of CLDN7 by transcriptional regulation.
  Evidence (PMID 19277896; Homo sapiens, MDA-MB-468 cell): ChIP assays revealed that SNAI1P is recruited on the CLDN7 gene promoter along with the co-repressor CtBP1 and the effector HDAC1. These data further suggest that HDAC1 is involved in the SNAI1P-mediated repression of the human CLDN7 gene promoter.
- SNAI1 (Zinc finger protein SNAI1) represses the expression of CLDN7 by transcriptional regulation.
  Evidence (PMID 23743355; Homo sapiens): The pro-EMT repressor Snail directly interacts with E-boxes within the promoters of occludin and claudins-3, -4, and -7, but not ZO-1, and suppresses their promoter activities thus reducing mRNA and protein content
  Evidence (PMID 19277896; Homo sapiens, MDA-MB-468 cell): We propose that CtBP1 is recruited by SNAI1P at the CLDN7 gene promoter indirectly through another yet to be identified protein. Based on our observations, we propose a model for SNAI1P-mediated down regulation of human CLDN7 gene expression by chromatin remodeling